Organism: Homo sapiens

Regulation collected from pathway and interaction resources:
- ATM (Serine-protein kinase ATM) acts on [this gene product] [SPIKE; PMID 17525332]
- AR (Androgen receptor) regulates transcription of [this gene product] [HTRIdb; PMID 20610535]
- FOXP3 (Forkhead box protein P3) regulates transcription of [this gene product] [HTRIdb; PMID 20554955]
- hsa-miR-106a targets the mRNA of [this gene product] [miRTarBase; PMID 17575136]
- hsa-miR-17-5p targets the mRNA of [this gene product] [miRTarBase; PMID 38383173]
- hsa-miR-20b-5p targets the mRNA of [this gene product] [miRTarBase; PMID 17575136]
- Binding partners, no direction known: RANBP2 [SPIKE; PMID 20936779]

Intercellular roles and location: intracellular

Target: ARID4B
Identifier: Q4LE39
Protein name: AT-rich interactive domain-containing protein 4B